Where No Synapses Go: Gatekeepers of Circuit Remodeling and Synaptic Strength
Where No Synapses Go: Gatekeepers of Circuit Remodeling and Synaptic Strength. Yevgeniya A. Mironova, et al. Trends Neurosci. ;36(6):363-373. PMC3674226, F3

Independent lines of evidence show that many CNS inhibitors and their receptors are present at or near synapses. Nogo receptors suppress dendritic spine formation in the juvenile CNS and promote spine maturation and stability in adulthood [, , ]. Emerging evidence suggests that the Nogo-A/NgR1 complex antagonizes growth factor (FGF2 and BDNF) signaling by suppressing the activity of the mammalian target of rapamycin complex 1 (mTORC1) and MAP kinase signaling from Erk1/2 to nuclear p-CREB pathway. mTORC1 is activated by PI3K–AKT signaling and promotes translation of synaptic mRNAs, including NMDA receptor and AMPA receptor subunits, via phosphorylation of specific downstream effectors such as elF4E binding protein (4EBP1) and p70S6-kinase [, ]. One negative regulatory pathway of mTOR includes phosphatase and tensin homolog (PTEN), a synaptic protein associated with autism spectrum disorders. How exactly NgR1 activates downstream signaling pathways at the synapse is largely unknown but may involve RhoA-ROCK-LIMK-cofilin mediated breakdown of the actin cytoskeleton. The extracellular matrix components hyaluronic acid (HA), CSPGs and HSPGs are found near synapses where they form surface compartments that limit lateral diffusion and exchange of AMPA-type glutamate receptors [, ]. The CSPG receptors LAR and RPTPσ are present both pre- and post-synaptically, but their CSPG-dependent function at the synapse has not yet been established. Both NgR1 and NgR3 bind CSPGs, but whether this interaction takes place at or near spine synapses is not known. Integrins have been implicated in the regulation of homeostatic synaptic plasticity, and recent evidence suggests an important role for integrin signaling in CSPG-mediated spine morphogenesis [].

Possible Homo sapiens genes, matched automatically to the figure's text: PTEN, RHOA, MTOR
